Pathway figure: Beta‐cell‐centric construct: Egregious eleven
Paper: Beta cells to brain cells: The pivotal role of insulin and glucose metabolism in Alzheimer's disease. Stanley S. Schwartz, et al. Neuroprotection. 2025 Jun;3(2). PMC12486931, F4

Caption: Beta‐cell‐centric construct: Egregious eleven. Targeted therapies address individual pathways that mediate hyperglycemia. (A) Eleven pathways currently known to mediate hyperglycemia are known, called the egregious 11. Many of these contribute to beta cell dysfunction (liver, muscle, adipose tissue), brain, colon/biome, and immune dysregulation/inflammation, and others result from beta cell dysfunction through downstream effects (reduced insulin, decreased incretin effect, a‐cell defect, stomach/small intestine via reduced amylin, and kidney). (B) Targeted therapies for each of the current pathways mediating hyperglycemia, weight reduction, and cardiovascular benefits based on the beta‐cell‐centric model. Adapted from Schwartz et al.57 Reuse permission granted. GLP‐1, glucagon‐like peptide‐1; SGLT, sodium‐glucose cotransporter; TZDs, thiazolidinediones
